Minimal haemodynamic system model including ventricular interaction and valve dynamics. (CellML model, repository ModelEngineering/ExplorerSB)

Publication: PMID 15036180

This CellML model will run in PCEnv and OpenCell to recreate the published results. Note that the model will not run in COR because it contains differential algebraic equations (DAEs). The CellML transaltion of the model is based on the original Matlab code obtained from the model authors. However, the CellML model will only simulate 14 heart beats, because if statements (piecewise equations) were used instead of a remainder operator to cycle the heart beat, but this number of beats can be increased if desired.
Abstract: Characterising circulatory dysfunction and choosing a suitable treatment is often difficult and time consuming, and can result in a deterioration in patient condition, or unsuitable therapy choices. A stable minimal model of the human cardiovascular system (CVS) is developed with the ultimate specific aim of assisting medical staff for rapid, on site modelling to assist in diagnosis and treatment. Models found in the literature simulate specific areas of the CVS with limited direct usefulness to medical staff. Others model the full CVS as a closed loop system, but they were found to be very complex, difficult to solve, or unstable. This paper develops a model that uses a minimal number of governing equations with the primary goal of accurately capturing trends in the CVS dynamics in a simple, easily solved, robust model. The model is shown to have long term stability and consistency with non-specific initial conditions as a result. An "open on pressure close on flow" valve law is created to capture the effects of inertia and the resulting dynamics of blood flow through the cardiac valves. An accurate, stable solution is performed using a method that varies the number of states in the model depending on the specific phase of the cardiac cycle, better matching the real physiological conditions. Examples of results include a 9% drop in cardiac output when increasing the thoracic pressure from -4 to 0 mmHg, and an increase in blood pressure from 120/80 to 165/130 mmHg when the systemic resistance is doubled. These results show that the model adequately provides appropriate magnitudes and trends that are in agreement with existing data for a variety of physiologically verified test cases simulating human CVS function.
The complete original paper reference is cited below:
Minimal haemodynamic system model including ventricular interaction and valve dynamics, Bram W Smith, J Geoffrey Chase, Roger I Nokes, Geoffrey M Shaw, Graeme Wake, 2004, Medical Engineering and Physics, 26, 131-139. PubMed ID: 15036180

Component heart_parameters
  values: R_mt = 0.0158 kPa second per mL, R_av = 0.018 kPa second per mL, R_tc = 0.0237 kPa second per mL, R_pv = 0.0055 kPa second per mL, R_pul = 0.1552 kPa second per mL, R_sys = 1.0889 kPa second per mL, L_tc = 8.0093e-05 kPa second2 per mL, L_pv = 0.00014868 kPa second2 per mL, L_mt = 7.6968e-05 kPa second2 per mL, L_av = 0.00012189 kPa second2 per mL, V_tot = 5.5 mL, P_th = -4 kPa
Component driver_function
  values: A = 1, B = 80 per second2, C = 0.375 second, period = 0.75 second
  tau = {time if time <= period; time - period if time <= period * 2; time - period * 2 if time <= period * 3; time - period * 3 if time <= period * 4; time - period * 4 if time <= period * 5; time - period * 5 if time <= period * 6; time - period * 6 if time <= period * 7; time - period * 7 if time <= period * 8; time - period * 8 if time <= period * 9; time - period * 9 if time <= period * 10; time - period * 10 if time <= period * 11; time - period * 11 if time <= period * 12; time - period * 12 if time <= period * 13}
  e_t = A * exp((-B) * (tau - C)^2)
Component pericardium
  values: P_0_pcd = 0.5003 kPa, V_0_pcd = 200 mL, lambda_pcd = 0.03 per mL
  V_pcd = V_lv + V_rv
  P_pcd = P_0_pcd * (exp(lambda_pcd * (V_pcd - V_0_pcd)) - 1)
  P_peri = P_pcd + P_th
Component left_ventricle
  values: V_lv = 94.6812 mL
  V_lvf = V_lv - V_spt
  P_lvf = e_t * P_es_lvf + (1 - e_t) * P_ed_lvf
  P_lv = P_lvf + P_peri
  d(V_lv)/dtime = {0 if Q_mt < 0 and Q_av < 0; -Q_av if Q_mt < 0; Q_mt if Q_av < 0; otherwise Q_mt - Q_av}
Component lvf_calculator
  values: E_es_lvf = 2.8798 kPa per mL, V_d_lvf = 0 mL, P_0_lvf = 0.1203 kPa, lambda_lvf = 0.033 per mL, V_0_lvf = 0 mL
  P_es_lvf = E_es_lvf * (V_lvf - V_d_lvf)
  P_ed_lvf = P_0_lvf * (exp(lambda_lvf * (V_lvf - V_0_lvf)) - 1)
Component right_ventricle
  values: V_rv = 90.7302 mL
  V_rvf = V_rv + V_spt
  P_rvf = e_t * P_es_rvf + (1 - e_t) * P_ed_rvf
  P_rv = P_rvf + P_peri
  d(V_rv)/dtime = {0 if Q_tc < 0 and Q_pv < 0; -Q_pv if Q_tc < 0; Q_tc if Q_pv < 0; otherwise Q_tc - Q_pv}
Component rvf_calculator
  values: E_es_rvf = 0.585 kPa per mL, V_d_rvf = 0 mL, P_0_rvf = 0.2157 kPa, lambda_rvf = 0.023 per mL, V_0_rvf = 0 mL
  P_es_rvf = E_es_rvf * (V_rvf - V_d_rvf)
  P_ed_rvf = P_0_rvf * (exp(lambda_rvf * (V_rvf - V_0_rvf)) - 1)
Component septum
  values: E_es_spt = 48.754 kPa per mL, V_d_spt = 2 mL, P_0_spt = 1.1101 kPa, lambda_spt = 0.435 per mL, V_0_spt = 2 mL, one = 1
  0 = e_t * E_es_spt * (V_spt - V_d_spt) + (one - e_t) * P_0_spt * (exp(lambda_spt * (V_spt - V_0_spt)) - one) - e_t * E_es_lvf * (V_lv - V_spt) - (1 - e_t) * P_0_lvf * (exp(lambda_lvf * (V_lv - V_spt)) - 1) + e_t * E_es_rvf * (V_rv + V_spt) + (1 - e_t) * P_0_rvf * (exp(lambda_rvf * (V_rv + V_spt)) - 1)
Component pulmonary_artery
  values: E_es_pa = 0.369 kPa per mL, V_pa = 43.0123 mL, V_d_pa = 0 mL
  P_pa = E_es_pa * (V_pa - V_d_pa) + P_th
  d(V_pa)/dtime = {-Q_pul if Q_pv < 0; otherwise Q_pv - Q_pul}
Component pulmonary_vein
  values: E_es_pu = 0.0073 kPa per mL, V_pu = 808.458 mL, V_d_pu = 0 mL
  P_pu = E_es_pu * (V_pu - V_d_pu) + P_th
  d(V_pu)/dtime = {Q_pul if Q_mt < 0; otherwise Q_pul - Q_mt}
Component aorta
  values: E_es_ao = 0.6913 kPa per mL, V_ao = 133.338 mL, V_d_ao = 0 mL
  P_ao = E_es_ao * (V_ao - V_d_ao)
  d(V_ao)/dtime = {-Q_sys if Q_av < 0; otherwise Q_av - Q_sys}
Component vena_cava
  values: E_es_vc = 0.0059 kPa per mL, V_vc = 329.78 mL, V_d_vc = 0 mL
  P_vc = E_es_vc * (V_vc - V_d_vc)
  d(V_vc)/dtime = {Q_sys if Q_tc < 0; otherwise Q_sys - Q_tc}
Component flow
  values: Q_mt = 245.581 mL per second, Q_av = 0 mL per second, Q_tc = 190.066 mL per second, Q_pv = 0 mL per second
  Q_sys = (P_ao - P_vc) / R_sys
  Q_pul = (P_pa - P_pu) / R_pul
  d(Q_mt)/dtime = {0 if P_pu - P_lv < 0 and Q_mt < 0; otherwise (P_pu - P_lv - Q_mt * R_mt) / L_mt}
  d(Q_av)/dtime = {0 if P_lv - P_ao < 0 and Q_av < 0; otherwise (P_lv - P_ao - Q_av * R_av) / L_av}
  d(Q_tc)/dtime = {0 if P_vc - P_rv < 0 and Q_tc < 0; otherwise (P_vc - P_rv - Q_tc * R_tc) / L_tc}
  d(Q_pv)/dtime = {0 if P_rv - P_pa < 0 and Q_pv < 0; otherwise (P_rv - P_pa - Q_pv * R_pv) / L_pv}